Curated chemical-gene interactions, Comparative Toxicogenomics Database
Organism: Rattus norvegicus

Effects on cell and tissue processes:
- the compound results in increased autophagy, in Liver, Hepatocytes, Cell Line, Tumor (PMID 20307493)

Compound: tocotrienol, alpha (MeSH C082032)
